Pathway figure: Model of the dual role of the PI3K-Akt-mTORC1 axis in SC myelination
Paper: Dual function of the PI3K-Akt-mTORC1 axis in myelination of the peripheral nervous system. Gianluca Figlia, et al. eLife. 2017;6:e29241. PMC5589416, F7
Automatic matches of the figure's words to Homo sapiens gene names (unchecked): AKT1, AKT2, AKT3, EGR2, RPTOR, MTOR

Caption: Before onset of myelination, high activity of the pathway inhibits the differentiation of SCs by negatively regulating Krox20 transcription via S6K. After SCs have started myelinating, mTORC1 and Akt synergize to promote myelin growth: mTORC1 enhances lipid synthesis, while Akt, additionally to activating mTORC1, is likely to drive membrane wrapping largely independent of mTORC1.
